MNXR205826: reaction in the MetaNetX namespace

Reaction: H(+) [side 1] + ADP [side 1] + isochenodeoxycholate [side 2] + phosphate [side 1] = ATP [side 1] + isochenodeoxycholate [side 1] + H2O [side 1]
Mass and charge balanced. Transport between compartments.
Compounds:
- H(+) (MNXM1; mnx:PROTON), H, charge 1, SMILES [H+]
- ADP (MNXM40333; chebi:456216), C10H12N5O10P2, charge -3, SMILES NC1=NC=NC2=C1N=CN2[C@@H]1O[C@H](COP(=O)([O-])OP(=O)([O-])[O-])[C@@H](O)[C@H]1O
- isochenodeoxycholate (MNXM57865; chebi:87730), C24H39O4, charge -1, SMILES C[C@H](CCC(=O)[O-])[C@H]1CC[C@H]2[C@@H]3[C@H](O)C[C@@H]4C[C@@H](O)CC[C@]4(C)[C@H]3CC[C@]12C
- phosphate (MNXM9; chebi:43474), HO4P, charge -2, SMILES [H]OP(=O)([O-])[O-]
- ATP (MNXM3; chebi:30616), C10H12N5O13P3, charge -4, SMILES NC1=NC=NC2=C1N=CN2[C@@H]1O[C@H](COP(=O)([O-])OP(=O)([O-])OP(=O)([O-])[O-])[C@@H](O)[C@H]1O
- H2O (WATER; mnx:WATER), H2O, charge 0, SMILES [H]O[H]

The same reaction in each source database:
- VMH ICDCHOLabc: Water [cytosol] + ATP [cytosol] + Isochenodeoxycholate [cytosol] => h [cytosol] + ADP [cytosol] + hydrogenphosphate [cytosol] + Isochenodeoxycholate [extracellular]
